Regulon: Rv3095 regulon
Organism: Mycobacterium tuberculosis H37Rv
Source: CoryneRegNet 7
Regulator gene: HTH-type transcriptional regulator

Activated targets (1):
- Rv3095, HTH-type transcriptional regulator: experimental (Minch et al. 2015), PMID 25581030

Repressed targets (1):
Operon starting at Rv3093c
  - Rv3094c, hypothetical protein: experimental (Minch et al. 2015), PMID 25581030
